Possible Homo sapiens genes, matched automatically to the figure's text: PRKAA1, PRKAG1, PRKAG3, IL6, IGF1, VEGFD, PRKAA2, PRKAG2, PGF, SIRT1, VEGFA, PRKAB1, VEGFC, PRKAB2, CCL2, VEGFB

Caption: Metformin and CR act in a similar manner to curtail ovarian cancer growth, while HED aggravates ovarian cancer. Both metformin and CR result in activation of AMPK and SIRT1. SIRT1 activation could occur independently or as a consequence of AMPK activation. Activation of these metabolic enzymes is linked to reduction in growth factors and hormones like insulin, IGF-1 and leptin, which leads to inhibition in the protein kinase B-mammalian target of rapamycin (Akt-mTOR) pathway activation resulting in decreased ovarian tumor growth. Inhibition of cytokines like MCP-1 and IL-6 and the angiogenic factor VEGF reduces inflammation and angiogenesis, which also leads to limited ovarian tumor growth. Overall, metformin and CR have very similar effects in modulating the deranged tumor environment milieu and in effect restricts ovarian cancer progression. AMPK, adenosine monophosphate activated kinase; CR, caloric restriction; HED, high energy diet; IGF-1, insulin growth factor 1; IL-6, interleukin 6; MCP-1, monocyte chemoattractant protein-1; SIRT1, sirtuin 1; VEGF, vascular endothelial growth factor.
Paper: Metformin prevents aggressive ovarian cancer growth driven by high-energy diet: similarity with calorie restriction. Zaid Al-Wahab, et al. Oncotarget. 2015 May 10;6(13):10908-10923. PMC4484428, F8
Pathway figure: Metformin prevents aggressive ovarian cancer growth driven by high-energy diet: similarity with calorie restriction
